Pathway figure: Hormonal pathway
Paper: Botanicals and Their Bioactive Phytochemicals for Women’s Health. Birgit M. Dietz, et al. Pharmacol Rev. 2016 Oct;68(4):1026-1073. PMC5050441, F23
Text mining of the figure suggests these Homo sapiens genes: HSP90AA1, ESR2, ESR1, CYP19A1

Caption: Hormonal pathway. ERα and ERβ are activated by estrogens or phytoestrogens that cause dimerization of these receptors and translocation to the nucleus. Activation of ERE-responsive genes by ERα increases proliferation yet reduces menopausal symptoms and osteoporosis. On the other hand, ERβ decreases proliferation, while also decreasing menopausal symptoms and osteoporosis. Additionally, many botanicals reportedly decrease aromatase expression/activity to reduce synthesis of estrogen. This figure was simplified to represent only the classic estrogen signaling pathway.
